Organism: Homo sapiens

Regulation collected from pathway and interaction resources:
E2F4 (Transcription factor E2F4) regulates transcription of [this gene product] [HTRIdb; PMID 17531812]

Intercellular roles and location: adhesion, cell adhesion, cell surface, extracellular, intracellular, plasma membrane, plasma membrane transmembrane, transmembrane, transmembrane predicted

Target: PCDH18
Identifier: Q9HCL0
Protein name: Protocadherin-18